MNXR154866: Biliverdin transport from cytosol to the chloroplast

Reaction: biliverdin IXalpha [side 1] = biliverdin IXalpha [side 2]
Mass and charge balanced. Transport between compartments.

The same reaction in each source database:
- BiGG BILIVERDt_h (Biliverdin transport from cytosol to the chloroplast): Biliverdin cytosol [chloroplast] = Biliverdin cytosol [cytosol]
- BiGG BILIVERDtex (Biliverdin transport via diffusion extracellular to periplasm): Biliverdin cytosol [periplasm] = Biliverdin cytosol [extracellular]
- BiGG BILIVERDtpp (Biliverdin transport via diffusion periplasm to cytoplasm): Biliverdin cytosol [cytosol] = Biliverdin cytosol [periplasm]
- BiGG EX_biliverd_e (Exchange of Biliverdin): Biliverdin cytosol [model boundary] = Biliverdin cytosol [extracellular]
